Curated chemical-gene interactions, Comparative Toxicogenomics Database
Organism: Anguilla rostrata

The compound results in increased activity of protein:
- CYP1A (PMID 15926861)

Compound: beta-Naphthoflavone (MeSH D019324)
